Compound: 3-Methylbutanoyl-CoA
KEGG compound C02939
Also called: Isovaleryl-CoA

## Properties
* Formula: C26H44N7O17P3S
* Exact mass: 851.1727
* Mol weight: 851.65

## Reactions
* 4-Methyl-2-oxopentanoate + CoA + NAD+ <=> 3-Methylbutanoyl-CoA + CO2 + NADH + H+ (R01651, EC 1.2.1.25)
* 3-Methylbutanoyl-CoA + FAD <=> 3-Methylcrotonyl-CoA + FADH2 (R04095, EC 1.3.8.4, 1.3.8.7)
* 3-Methylbutanoyl-CoA + Electron-transferring flavoprotein <=> 3-Methylcrotonyl-CoA + Reduced electron-transferring flavoprotein (R04096, EC 1.3.8.4)
* 3-Methylbutanoyl-CoA + Enzyme N6-(dihydrolipoyl)lysine <=> CoA + [Dihydrolipoyllysine-residue (2-methylpropanoyl)transferase] S-(3-methylbutanoyl)dihydrolipoyllysine (R04097, EC 2.3.1.168)
* 3-Methylbutanoyl-CoA <=> Branched chain fatty acid (R04098)
* 3-Methylbutanoyl-CoA + 3 Malonyl-CoA <=> 4 CoA + 3 CO2 + Phlorisovalerophenone (R05331, EC 2.3.1.156)
* 4-Methyl-2-oxopentanoate + CoA + 2 Oxidized ferredoxin <=> 3-Methylbutanoyl-CoA + CO2 + 2 Reduced ferredoxin + H+ (R08566, EC 1.2.7.7)
* 3-Methylbutanoyl-CoA + S-Adenosyl-L-methionine <=> CoA + 5'-Methylthioadenosine + N-Isovaleryl-L-homoserine lactone (R10526, EC 2.3.1.228)
* 3-Methylbutanoyl-CoA + Malonyl-[acyl-carrier protein] <=> 5-Methyl-3-oxohexanoyl-[acyl-carrier-protein] + CoA + CO2 (R12732, EC 2.3.1.300)

## Pathways
* Valine, leucine and isoleucine degradation (map00280)
* Lipoic acid metabolism (map00785)
* Metabolic pathways (map01100)
* 2-Oxocarboxylic acid metabolism (map01210)

## Modules
* Leucine degradation, leucine => acetoacetate + acetyl-CoA (M00036)

## Networks
* Valine, leucine and isoleucine degradation (nt06024)
* Lipoic acid metabolism (nt06032)

## Classification
* Lipids > FA  Fatty acyls > FA07 Fatty esters > FA0705 Fatty acyl CoAs

## Cross-references
* CAS: 6244-91-3
* PubChem: 5858
* LIPIDMAPS: LMFA07050336
* PDB-CCD: IVC[PDBj]
* NIKKAJI: J675.058C
